MNXR157547: reaction in the MetaNetX namespace

Reaction: PppGpp + AMP = GTP + ATP
Not balanced or not checked.
Compounds:
- PppGpp (MNXM1094024; biggM:pppgpp)
- AMP (MNXM728294; chebi:456215), C10H12N5O7P, charge -2, SMILES NC1=NC=NC2=C1N=CN2[C@@H]1O[C@H](COP(=O)([O-])[O-])[C@@H](O)[C@H]1O
- GTP (MNXM1103553; chebi:37565), C10H12N5O14P3, charge -4, SMILES NC1=NC2=C(N=CN2[C@@H]2O[C@H](COP(=O)([O-])OP(=O)([O-])OP(=O)([O-])[O-])[C@@H](O)[C@H]2O)C(=O)N1
- ATP (MNXM3; chebi:30616), C10H12N5O13P3, charge -4, SMILES NC1=NC=NC2=C1N=CN2[C@@H]1O[C@H](COP(=O)([O-])OP(=O)([O-])OP(=O)([O-])[O-])[C@@H](O)[C@H]1O

The same reaction in each source database:
- BiGG GDPDPKE: AMP C10H12N5O7P + PppGpp = ATP C10H12N5O13P3 + GTP C10H12N5O14P3 + 6 H+
